EC 1.1.1.216: farnesol dehydrogenase

Reaction catalysed:
- (2E,6E)-farnesol + NADP(+) = (2E,6E)-farnesal + NADPH + H(+)
Comments:
- Also acts, more slowly, on (2Z,6E)-farnesol, geraniol, citronerol and nerol.
Class: Oxidoreductases (EC 1.-.-.-) > Acting on the CH-OH group of donors (EC 1.1.-.-) > With NAD(+) or NADP(+) as acceptor (EC 1.1.1.-)
Rhea reactions: (2E,6E)-farnesol + NADP(+) = (2E,6E)-farnesal + NADPH + H(+) (RHEA:14697)

Swiss-Prot proteins (3 in 3 organisms):
- Aedes aegypti (Yellowfever mosquito) (Culex aegypti): SDR-1 (D2WKD9)
- Homo sapiens (Human): AKR1B15 (C9JRZ8)
- Rattus norvegicus (Rat): Akr1c15 (D3ZF77)
